CETN2: pathway-derived functional interactions
Reactome functional interaction network. Organism: Homo sapiens.

CETN2 acts on [catalysis, same complex, shared input] RPS27A, UBA52, UBB, UBC.
CETN2 acts on [catalysis] RAB8A.
CETN2 is acted on by [activation] ACTB, ACTL6A, ACTR5, ACTR8, INO80, INO80B, INO80C, INO80D, INO80E, MCRS1, NFRKB, RUVBL1, SEPTIN2, TFPT, YY1.
CETN2 is acted on by [catalysis, same complex, shared input] PLK1.
CETN2 is acted on by [catalysis] BMI1, CBX2, CBX4, CBX8, PCGF2, PHC1, PHC2, PHC3, RING1, RNF111, RNF2, SCMH1.
CETN2 is functionally linked, without direction, to [same complex, shared input] AHI1, AJUBA, B9D1, B9D2, BORA, C2CD3, CC2D2A, CCNH, CDK7, CEP164, CEP83, CEP89, CHD1L, CUL4A, CUL4B, DDB1, DDB2, ERCC2, ERCC3, FBF1, GTF2H1, GTF2H2, GTF2H3, GTF2H4, GTF2H5, HMMR, MARK4, MKS1, MNAT1, MZT1, MZT2A, MZT2B, NEDD1, NME7, NPHP1, NPHP4, NUMA1, PARP1, RAB11A, RAB3IP, RAD23B, RBX1, RPGRIP1L, SCLT1, SUMO2, SUMO3, TCTN1, TCTN2, TCTN3, TMEM216, TMEM67, TPX2, TTBK2, TUBG1, TUBG2, TUBGCP2, TUBGCP3, TUBGCP4, TUBGCP5, TUBGCP6, XPA, XPC.
CETN2 is functionally linked, without direction, to [same complex] ACTR1A, AKAP9, ALMS1, AURKA, CCP110, CDK1, CDK5RAP2, CEP131, CEP135, CEP152, CEP162, CEP192, CEP250, CEP290, CEP41, CEP43, CEP57, CEP63, CEP70, CEP72, CEP76, CEP78, CEP97, CKAP5, CLASP1, CNTRL, CPAP, CSNK1D, CSNK1E, DCTN1, DCTN2, DCTN3, DYNC1H1, DYNC1I2, DYNLL1, HAUS1, HAUS2, HAUS3, HAUS4, HAUS5, HAUS6, HAUS7, HAUS8, HSP90AA1, IQCB1, KIF24, MAPRE1, NDE1, NEK2, NINL, ODF2, OFD1, PAFAH1B1, PCM1, PCNT, PLK4, PPP2R1A, PRKACA, PRKAR2B, SDCCAG8, SFI1, SSNA1, SUMO1, TUBA1A, TUBA4A, TUBB, TUBB4A, TUBB4B, YWHAE, YWHAG.
CETN2 is functionally linked, without direction, to [shared input] COPS2, COPS3, COPS4, COPS5, COPS6, COPS7A, COPS7B, COPS8, GPS1, UBE2I, UBE2N, UBE2V2.